Organism: Drosophila melanogaster

Components:
COX7CL (UniProt A0A0B4LF36)
copper cation (CHEBI:23378), 2 copies
heme (CHEBI:30413), 2 copies
COX1 (Cytochrome c oxidase subunit 1, UniProt P00399)
COX2 (Cytochrome c oxidase subunit 2, UniProt P00408)
COX3 (Cytochrome c oxidase subunit 3, UniProt P00417)
COX6AL (UniProt Q4QPY7)
ND-MLRQ (UniProt Q8SYJ2)
COX4L (UniProt Q8T4H8)
COX5A (Cytochrome c oxidase subunit 5A, mitochondrial, UniProt Q94514)
COX7AL (UniProt Q9VHR9)
COX5BL (UniProt Q9VMB8)
COX8 (UniProt Q9VP19)
COX7B (UniProt Q9VVG5)
COX6AL2 (UniProt Q9VVU8)
COX6B (UniProt Q9VWD1)
COX6CL (UniProt X2JD93)

EC: 7.1.1.9
Rhea reactions: RHEA:11436
Evidence: biological system reconstruction evidence based on inference from background scientific knowledge used in manual assertion (ECO:0005547)
References: PMID 35699132, PMID 15693940

Complex: Mitochondrial respiratory chain complex IV, testis-specific variant
Complex Portal accession: CPX-8621

Terminal oxidase of the electron transport chain in mitochondria. It accepts electrons from cytochrome c to reduce the oxygen to water and pumps two protons from the matrix side to the intermembrane space. Electrons originating from reduced cytochrome c in the intermembrane space are transferred via the dinuclear copper center of mt:CoII and heme A of mt:CoI to the active site in mt:CoI, a binuclear center formed by heme A3 and a second copper atom.. The binuclear center reduces molecular oxygen to 2 water molecules using 4 electrons from cytochrome c in the intermembrane space and 4 protons from the mitochondrial matrix.

Gene Ontology: respiratory chain complex IV (GO:0045277); mitochondrial membrane (GO:0031966); mitochondrial electron transport, cytochrome c to oxygen (GO:0006123); cytochrome-c oxidase activity (GO:0004129)